MNXR149941: 7-dehydrocholesterol reductase

Reaction: 5-Dehydroavenasterol = isofucosterol
Not balanced or not checked.
Compounds:
- 5-Dehydroavenasterol (MNXM1371932; chebi:80097), C29H46O, charge 0, SMILES C/C=C(/CC[C@@H](C)C1CCC2C3=CC=C4C[C@@H](O)CC[C@]4(C)C3CC[C@@]21C)C(C)C
- isofucosterol (MNXM737160; chebi:28604), C29H48O, charge 0, SMILES C/C=C(/CC[C@@H](C)[C@H]1CC[C@H]2[C@@H]3CC=C4C[C@@H](O)CC[C@]4(C)[C@H]3CC[C@]12C)C(C)C
EC numbers: 1.3.1.21 (7-dehydrocholesterol reductase)

The same reaction in each source database:
- KEGG R07487: 5-Dehydroavenasterol <=> Isofucosterol
